Text mining of the figure suggests these Homo sapiens genes: TGFA, ADAM17, REG4, EGFR, GPR37, GSK3B, CTNNB1, CDX2, SP1, CDK6, CDK4

Caption: Schematic representation of REG4 signaling pathway. GPR37 as the interactive partner of REG4 complex.REG4 can transactivate RTKs including EGFR. EGFR phosphorylates Akt and activates downstream AP-1, GSK-3β/β-catenin/TCF-4, p21Cip1/WAF1/p27Kip1pathway regulating cancer cells apoptosis, proliferation and invasiveness. EGFR and Akt can also induced the phosphorylation of CREB and promote TAMs polarization to M2 phenotype. REG4 can amplify itself by a positive feedback loop consisting of GPR37, ADAM17, TGF-α, EGFR, SP1 and REG4. CDX2 was identified as the transcription factor of REG4. REG4, Regenerating islet-derived type 4; GPR37, G protein-coupled receptor 37; RTKs, receptor tyrosine kinases; EGFR, Epidermal growth factor receptor; Akt, serine/threonine kinase 1; AP-1, activator protein-1; GSK-3β, glycogen synthase kinase 3 beta; TCF-4, transcription factor 4; CREB, cAMP response element-binding protein; TAMs, tumor-associated macrophages; ADAM17, a disintegrin and metallopeptidase domain 17; TCF-α,transforming growth factor alpha; CDX2, caudal type homeobox 2.
Paper: The Clinical Significance and Mechanisms of REG4 in Human Cancers. Junyan Zhang, et al. Front Oncol. 2020;10:559230. PMC7819868, F1
Pathway figure: REG4 signaling pathway
